ETL1/YPL199C (SGD:S000006120)
GO-CAM causal activity model. Organism: Saccharomyces cerevisiae S288C.

Annotated activities:
- YPL199C has no recorded molecular function [GO_REF:0000015]
- YPL199C acts in nuclear-transcribed mRNA catabolic process, non-stop decay [PMID 32234470]
Other statements:
- YPL199C (active in plasma membrane) [PMID 42565488]
- YPL199C (located in cell periphery) [PMID 26928762]
- YPL199C (located in cytoplasm) [PMID 14562095]